RHEA:58964: hexanal + O2 + H2O = hexanoate + H2O2 + H(+)

Participants:
- hexanal: CHEBI:88528; formula C6H12O, charge 0; SMILES CCCCCC=O
- O2 [dioxygen]: CHEBI:15379; formula O2, charge 0; SMILES O=O
- H2O [water]: CHEBI:15377; formula H2O, charge 0; SMILES O
- hexanoate: CHEBI:17120; formula C6H11O2, charge -1; SMILES CCCCCC(=O)[O-]
- H2O2 [hydrogen peroxide]: CHEBI:16240; formula H2O2, charge 0; SMILES OO
- H(+) [hydron]: CHEBI:15378; formula H, charge 1; SMILES [H+]
Reaction SMILES (left to right): [H]C(=O)CCCCC.O=O.[H]O[H]>>CCCCCC(=O)[O-].[H]OO[H].[H+]
Status: approved, chemically balanced.
Gene Ontology function: GO:0004031 aldehyde oxidase activity
Specific form of: an aldehyde + O2 + H2O = a carboxylate + H2O2 + H(+) (RHEA:16829)

Enzymes curated in Swiss-Prot (1 proteins, 1 organisms):
- Arabidopsis thaliana (Mouse-ear cress): AAO4, Aldehyde oxidase 4 (Q7G191; experimental; PMID:28188272)

Literature: PMID:28188272
